A compound

Properties
  Formula: C2H5N2OR(C2H2NOR)n

Reactions
  [Peptide]-(2S)-2-hydroxyglycine <=> this compound + Glyoxylate (R03874, EC 4.3.2.5)

This compound is [Peptide]-amide.
KEGG compound C02179
Also called: Peptidyl amide

Comment
  Generic compound in reaction hierarchy

Cross-references
  PubChem: 5251
